Sec24a (MGI:MGI:1924621)
Organism: Mus musculus
Type: Gene Ontology causal activity model

Annotated activities:
- Sec24a acts causally upstream of or within positive regulation of protein secretion (occurs in plasma) [mutant phenotype: PMID 23580231]
- Sec24a acts causally upstream of or within cholesterol homeostasis (occurs in plasma) [mutant phenotype: PMID 23580231]
- Sec24a acts causally upstream of or within regulation of cholesterol transport (occurs in plasma) [mutant phenotype: PMID 23580231]